Pathway figure: Viral manipulation of STAT3: Evade, exploit, and injure
Paper: Viral manipulation of STAT3: Evade, exploit, and injure. Armando Andres Roca Suarez, et al. PLoS Pathog. 2018 Mar;14(3):e1006839. PMC5854428, F2
Text mining of the figure suggests these Homo sapiens genes: STAT3, JAK1, TRIM28, SOCS3, PTPRD, PC, JAK2
Text mining of the figure suggests these Mus musculus genes: Stat3, Jak1, Trim28, Socs3, Ptprd, pc, Jak2

Caption: (A) Viruses activating STAT3 function and the mechanisms involved. Viral proteins such as HBx, NS5A, core, NSs, EBNA2, LMP1, US28, and IE1 induce STAT3 activation either directly or by favoring the action of upstream positive regulators. Viruses like HCMV and KSHV code for homologues of human interleukins such as IL-10 and IL-6. Alternatively, virus-induced activation of STAT3 can be achieved by the inhibition of negative regulators such as SOCS3, PTPRD, TRIM28, and Let-7a. In the case of some viruses, STAT3 activation (VZV and ZIKV) or STAT3-mediated effects (IAV) have been described, but the mechanisms involved have not been fully elucidated. All miRNAs are degrading the mRNAs of the indicated proteins. (B) Viruses suppressing STAT3 function and the mechanisms involved. Virus-mediated inactivation of STAT3 can be attained by decreasing its phosphorylation (KSHV, IAV, and hMPV), inducing STAT3 protein degradation (MuV), hampering its transcriptional activity (MeV), or altering its subcellular localization (HCMV, RABV, HEV, and hMPV). EBNA2, Epstein–Barr virus nuclear antigen 2; EBV, Epstein–Barr virus; HBV, hepatitis B virus; HBx, hepatitis B virus X protein; HCMV, human cytomegalovirus; HCV, hepatitis C virus; HEV, hepatitis E virus; hMPV, human metapneumovirus; IAV, influenza A virus; IE1, intermediate-early protein 1; IL-6, interleukin 6; IL-10, interleukin 10; IRAK1, interleukin 1 receptor-associated kinase 1; JAK1, Janus kinase 1; KSHV, Kaposi’s sarcoma-associated herpesvirus; LMP1, latent membrane protein 1; miRNA, microRNA; MeV, measles virus; MK2, mitogen-activated protein kinase 2; MuV, mumps virus; NS5A, non-structural protein 5A; NSs, non-structural proteins; P, phosphorylation; PKCδ, protein kinase C delta type; PTPRD, receptor-type tyrosine-protein phosphatase D; RABV, rabies virus; ROS, reactive oxygen species; RVFV, Rift Valley fever virus; SOCS3, suppressor of cytokine signaling 3; STAT3, signal transducer and activator of transcription 3; TRIM28, tripartite motif-containing protein 28; u-STAT3, unphosphorylated STAT3; vIL-10, viral IL-10; vIL-6, viral IL-6; VZV, varicella-zoster virus; ZIKV, Zika virus.
